EC 4.2.3.105: tricyclene synthase (BRENDA)
Reaction: geranyl diphosphate = tricyclene + diphosphate
Class: Lyases > Carbon-oxygen lyases > Acting on phosphates
Synonyms: TPS3
MetaCyc pathways: oleoresin monoterpene volatiles biosynthesis

Falara, V.; Akhtar, T.; Nguyen, T.; Spyropoulou, E.; Bleeker, P.; Schauvinhold, I.; Matsuba, Y.; Bonini, M.; Schilmiller, A.; Last, R.; Schuurink, R.; Pichersky, E. The tomato terpene synthase gene family (2011), Plant Physiol., 157, 770-789.
Organisms: Solanum lycopersicum
Protein: TPS3 (G1JUH1)
Substrates and products: geranyl diphosphate -> tricyclene + diphosphate (product: major products are camphene and tricyclene)
Source tissue: fruit (expression in green immature fruit); no expression in leaf; root; stem
Post-translational modification: proteolytic modification (sequence contains a putative N-terminal transit peptide of 50 amino acids)
Subunits: x * 70652, calculated
Molecular weight: 70652 Da (x * 70652, calculated)
Cloning: expression in Escherichia coli
Names used: TPS3

Liu, Q.; Zhou, Z.; Wei, Y.; Shen, D.; Feng, Z.; Hong, S. Genome-wide identification of differentially expressed genes associated with the high yielding of oleoresin in secondary xylem of Masson Pine (Pinus massoniana Lamb) by transcriptomic analysis (2015), PLoS ONE, 10, e0132624 .
Organisms: Pinus massoniana
Natural substrates and products: geranyl diphosphate -> tricyclene + diphosphate
Function: metabolism (the biosynthesis of oleoresin is usually completed through two separate pathways of methyl-erythritol 4-phosphate (MEP) and mevalonate (MVA) pathways in conifers, the enzyme is involved in the oleoresin monoterpene volatiles biosynthesis using geranyl diphosphate derived from the MEP pathway, biosynthetic pathway of terpenoids in Pinus massoniana); physiological function (the enzyme tricyclene synthase, in addition to geranylgeranyl diphosphate synthase, (-)-alpha/betapinene, ABC transporters, non-specific lipid-transfer protein-like protein, phosphomethylpyrimidine synthase, ERFs and pathogen responses may play important roles in regulating the yield of oleoresin. Oleoresin is a mixture of many terpenoids including turpentine (monoterpenes and sesquiterpenes) and rosin (diterpenes) and is stored in resin ducts or blisters in stems, roots, needles and cones of conifer trees of Pinus massoniana. Compositional properties of oleoresin by gas chromatography-mass spectrometry (GC/MS) analysis for high and low oleoresin-yielding masson pines, overview)
Localisation: chloroplast
Source tissue: gene comp108110_c0 encoding tricyclene synthase has higher expression in low oleoresin-yielding trees; xylem (transcriptome analysis of secondary xylem, overview)
Cloning: gene comp108110_c0, genome mapping and transcriptomic analysis, the expression of tricyclene synthase is approximately 87times higher than that in high oleoresin-yielding trees, quantitative RT-PCR expression analysis
Names used: comp108110_c0